Pathway figure: Sphingolipid Signaling and Hematopoietic Malignancies: To the Rheostat and Beyond
Paper: Sphingolipid Signaling and Hematopoietic Malignancies: To the Rheostat and Beyond. Kenneth C. Loh, et al. Anticancer Agents Med Chem. ;11(9):782-793. PMC3259192, Figure 2
Automatic matches of the figure's words to Homo sapiens gene names (unchecked): STAT3, SPHK1, BAD, BAX, GAL

Caption: A.) The role of S1P in leukemia. i.) Sphingosine is converted by SphK1 into S1P and is exported to the extracellular space, where it can then activate S1P receptors. ii.) Upregulation of SphK1 inhibits cytochrome c transport to the cytoplasm. iii.) S1P activates S1P1, which persistently activates the STAT3 pathway. iv.) STAT3 is transiently activated by IL-6 and travels to the nucleus for transcription. v.) Ceramide represses human telomerase (hTERT) promoter activity through HDAC-1-mediated deacetylation of sp3. B.) S1P signaling and apoptosis in lymphomas. i.) S1P2 exerts a negative effect on B-cell lymphoma development, as S1P2 knockout mice exhibit enhanced lymphoma formation. ii.) R(+)-methanandamide treatment results in decreased cell viability through increased ceramide synthase activity in mantle cell lymphoma. iii.) When SK is inhibited by DMS or SphK1 is inhibited by siRNA (*) in the presence of R(+)-methanandamide, cytochrome c induced apoptosis is potentiated in mantle cell lymphoma. C.) S1P signaling and apoptosis in Multiple Myeloma. i.) Mcl-2 anti-apoptotic effect is activated by S1P through S1P1, S1P2, and S1P3. ii.) IL-6 confers an anti-apoptotic effect through activation of SphK1. iii.) IL-6 activation of SphK1 mediates conversion of sphingosine into S1P to prevent apoptosis.
